Pathway figure: NIT1 and TGFβ-Smad2/3 signalling pathway in colorectal cancer
Paper: NIT1 suppresses tumour proliferation by activating the TGFβ1–Smad2/3 signalling pathway in colorectal cancer. Chun Lin, et al. Cell Death Dis. 2018 Mar;9(3):263. PMC5833788, F7
Possible Homo sapiens genes, matched automatically to the figure's text: TGFB1, NIT1, SMAD4, SMAD2, SMAD3, TF

Caption: NIT1 activates the TGFβ-Smad2/3 signalling pathway by interacting with SARA and SMAD3. In addition, the induction of TGFβ1 or overexpression of SMAD3 increases the expression levels of NIT1. We demonstrated that there is a positive feedback loop involving the regulation of CRC cell proliferation between NIT1 and activation of the TGFβ–Smad pathway. We also presented that NIT1 induces cell cycle arrest and apoptosis, which also contribute to the growth inhibition of CRC
